Pathway: pectin degradation
Organism: Aspergillus niger

Class: Glycan metabolism

Sub-pathway: 2-dehydro-3-deoxy-D-gluconate from pectin
Step 1 of 5: Pectinesterase, gene pme1, UniProt P17872, EC 3.1.1.11
  [(1->4)-alpha-D-galacturonosyl methyl ester](n) + n H2O = [(1->4)-alpha-D-galacturonosyl](n) + n methanol + n H(+) [RHEA:22380]
  Location: Secreted
